RhaR regulon
Bacteroides thetaiotaomicron VPI-5482, RegPrecise 3

Biological process: Rhamnose utilization
Effector: Rhamnose
Regulator family: AraC
Regulator locus tag: BT3768
Regulog: RhaR - Bacteroidaceae
Regulator type: Transcription factor
Regulation mode: activator
Size: 5 genes in 1 operons
Method: comparative genomics reconstruction; positions are relative to the first gene's start codon

Regulated operons:
- rhaB-rhaA-rhaT-rhaD-rhaO. Site: TCAAAAT-(14)-TCAAAAT at -107 (score 8.1). Genes: rhaB (BT3763): Rhamnulokinase (EC 2.7.1.5); rhaA (BT3764): L-rhamnose isomerase (EC 5.3.1.14); rhaT (BT3765): L-rhamnose-proton symporter; rhaD (BT3766): Rhamnulose-1-phosphate aldolase (EC 4.1.2.19); rhaO (BT3767): Lactaldehyde reductase (EC 1.1.1.77).
